Regulon: TreR regulon
Organism: Staphylococcus carnosus subsp. carnosus TM300
Source: RegPrecise 3
Regulator type: Transcription factor
Regulation mode: repressor
Size: 4 genes in 1 operons
Method: comparative genomics reconstruction; positions are relative to the first gene's start codon
Biological process: Trehalose utilization
Effector: Trehalose-6-phosphate
Regulator family: GntR/Others
Regulator locus tag: Sca_0111
Regulog: TreR - Staphylococcaceae

Regulated operons:
- treP-treP-treA-treR. Site: ATAACTTGTCTAGACAAGTACA at -57 (score 5.9). Genes: treP (Sca_0108): phosphotransferase system trehalose-specific enzyme IIBC component homolog; treP (Sca_0109): phosphotransferase system trehalose-specific enzyme IIBC component homolog; treA (Sca_0110): trehalose-6-phosphate hydrolase; treR (Sca_0111): trehalose-6-phosphate-responsive transcriptional regulator.
